Reaction: ATP:nucleoside-diphosphate phosphotransferase
KEGG reaction R00331

## Equation
ATP + NDP <=> ADP + Nucleoside triphosphate

## Compounds
* ATP (C00002, C10H16N5O13P3)
* ADP (C00008, C10H15N5O10P2)
* Nucleoside triphosphate (C00201, C5H12O13P3R)
* NDP (C00454, C5H11O10P2R)

## Substrate-product pairs
* ATP / ADP (RC00002)
* Nucleoside triphosphate / NDP (RC00002)

## Pathways
* Purine metabolism (map00230)
* Metabolic pathways (map01100)
* Biosynthesis of secondary metabolites (map01110)
* Nucleotide metabolism (map01232)
* Biosynthesis of cofactors (map01240)

## Modules
* Adenine ribonucleotide biosynthesis, IMP => ADP,ATP (M00049)

## Enzymes
* nucleoside-diphosphate kinase (EC 2.7.4.6)

## Orthologs
* nucleoside-diphosphate kinase (ndk, NME, K00940): human NME6, NME7, NME1, NME2, NME3, NME4, NME1-NME2, NME5; budding yeast YNK1; Arabidopsis NDPK1, NDPK3, AT4G23900, NDPK2; E. coli ndk
* adenylate/nucleoside-diphosphate kinase (AK9, K18533): human AK9

## Comment
* general reaction

## Cross-references
* RHEA: 18116
